MNXR186973: reaction in the MetaNetX namespace

Reaction: CMP + H(+) + L-1-PHOSPHATIDYL-THREONINE = L-threonine + CDPDIACYLGLYCEROL
Mass and charge balanced.
EC numbers: 2.7.8.M5

The same reaction in each source database:
- ModelSEED rxn46617: L-Threonine + CDPDIACYLGLYCEROL = CMP + H+ + L-1-PHOSPHATIDYL-THREONINE
